MNXR114952: phenylacetyl-CoA dehydrogenase

Reaction: phenylacetyl-CoA (MNXM1104563) + 2 a quinone (MNXM2499) + H2O (WATER) = phenylglyoxylyl-CoA (MNXM2272) + 2 a quinol (MNXM4100)
Mass and charge balanced.
EC numbers: 1.17.5.1 (phenylacetyl-CoA dehydrogenase)

The same reaction in each source database:
- MetaCyc 1.17.5.1-RXN: phenylacetyl-CoA + H2O + 2 a quinone => 2 a quinol + phenylglyoxylyl-CoA
